E3 ubiquitin ligase: ELA1 (elongin A)
Species: Saccharomyces cerevisiae
Database: UbiBrowser, known E3 ligase substrates
Description: E3 family: Other

Substrates (1):
- RPO21 (DNA-directed RNA polymerase II core subunit RPO21): PMID 22199232
